Enzyme Inhibitors (part 9 of 9)
Homo sapiens, Comparative Toxicogenomics Database, MeSH D004791

- [Enzyme Inhibitors results in decreased activity of OGA protein] which results in increased O-linked glycosylation of TTI1 protein (PMID 23301498)
- [Enzyme Inhibitors results in decreased activity of OGA protein] which results in increased O-linked glycosylation of TTLL12 protein (PMID 23301498)
- [Enzyme Inhibitors results in decreased activity of OGA protein] which results in increased O-linked glycosylation of TUBA1B protein (PMID 23301498)
- [Enzyme Inhibitors results in decreased activity of OGA protein] which results in increased O-linked glycosylation of TUBB4B protein (PMID 23301498)
- [Enzyme Inhibitors results in decreased activity of OGA protein] which results in increased O-linked glycosylation of TUBB protein (PMID 23301498)
- [Enzyme Inhibitors results in decreased activity of OGA protein] which results in increased O-linked glycosylation of TUBGCP6 protein (PMID 23301498)
- [Enzyme Inhibitors results in decreased activity of OGA protein] which results in increased O-linked glycosylation of TUFM protein (PMID 23301498)
- [Enzyme Inhibitors results in decreased activity of OGA protein] which results in increased O-linked glycosylation of TUT4 protein (PMID 23301498)
- [Enzyme Inhibitors results in decreased activity of OGA protein] which results in increased O-linked glycosylation of TWF2 protein (PMID 23301498)
- [Enzyme Inhibitors results in decreased activity of OGA protein] which results in increased O-linked glycosylation of TXLNA protein (PMID 23301498)
- [Enzyme Inhibitors results in decreased activity of OGA protein] which results in increased O-linked glycosylation of TXLNG protein (PMID 23301498)
- [Enzyme Inhibitors results in decreased activity of OGA protein] which results in increased O-linked glycosylation of TXNDC12 protein (PMID 23301498)
- [Enzyme Inhibitors results in decreased activity of OGA protein] which results in increased O-linked glycosylation of TXNDC5 protein (PMID 23301498)
- [Enzyme Inhibitors results in decreased activity of OGA protein] which results in increased O-linked glycosylation of TXN protein (PMID 23301498)
- [Enzyme Inhibitors results in decreased activity of OGA protein] which results in increased O-linked glycosylation of TXNRD1 protein (PMID 23301498)
- [Enzyme Inhibitors results in decreased activity of OGA protein] which results in increased O-linked glycosylation of TYMS protein (PMID 23301498)
- [Enzyme Inhibitors results in decreased activity of OGA protein] which results in increased O-linked glycosylation of U2AF1 protein (PMID 23301498)
- [Enzyme Inhibitors results in decreased activity of OGA protein] which results in increased O-linked glycosylation of U2AF2 protein (PMID 23301498)
- [Enzyme Inhibitors results in decreased activity of OGA protein] which results in increased O-linked glycosylation of U2SURP protein (PMID 23301498)
- [Enzyme Inhibitors results in decreased activity of OGA protein] which results in increased O-linked glycosylation of UAP1 protein (PMID 23301498)
- [Enzyme Inhibitors results in decreased activity of OGA protein] which results in increased O-linked glycosylation of UBA1 protein (PMID 23301498)
- [Enzyme Inhibitors results in decreased activity of OGA protein] which results in increased O-linked glycosylation of UBA3 protein (PMID 23301498)
- [Enzyme Inhibitors results in decreased activity of OGA protein] which results in increased O-linked glycosylation of UBA6 protein (PMID 23301498)
- [Enzyme Inhibitors results in decreased activity of OGA protein] which results in increased O-linked glycosylation of UBAP1 protein (PMID 23301498)
- [Enzyme Inhibitors results in decreased activity of OGA protein] which results in increased O-linked glycosylation of UBAP2L protein (PMID 23301498)
- [Enzyme Inhibitors results in decreased activity of OGA protein] which results in increased O-linked glycosylation of UBAP2 protein (PMID 23301498)
- [Enzyme Inhibitors results in decreased activity of OGA protein] which results in increased O-linked glycosylation of UBE2D1 protein (PMID 23301498)
- [Enzyme Inhibitors results in decreased activity of OGA protein] which results in increased O-linked glycosylation of UBE2L3 protein (PMID 23301498)
- [Enzyme Inhibitors results in decreased activity of OGA protein] which results in increased O-linked glycosylation of UBE2M protein (PMID 23301498)
- [Enzyme Inhibitors results in decreased activity of OGA protein] which results in increased O-linked glycosylation of UBE2O protein (PMID 23301498)
- [Enzyme Inhibitors results in decreased activity of OGA protein] which results in increased O-linked glycosylation of UBE2V1 protein (PMID 23301498)
- [Enzyme Inhibitors results in decreased activity of OGA protein] which results in increased O-linked glycosylation of UBE3C protein (PMID 23301498)
- [Enzyme Inhibitors results in decreased activity of OGA protein] which results in increased O-linked glycosylation of UBFD1 protein (PMID 23301498)
- [Enzyme Inhibitors results in decreased activity of OGA protein] which results in increased O-linked glycosylation of UBLCP1 protein (PMID 23301498)
- [Enzyme Inhibitors results in decreased activity of OGA protein] which results in increased O-linked glycosylation of UBQLN1 protein (PMID 23301498)
- [Enzyme Inhibitors results in decreased activity of OGA protein] which results in increased O-linked glycosylation of UBQLN2 protein (PMID 23301498)
- [Enzyme Inhibitors results in decreased activity of OGA protein] which results in increased O-linked glycosylation of UBQLN4 protein (PMID 23301498)
- [Enzyme Inhibitors results in decreased activity of OGA protein] which results in increased O-linked glycosylation of UBR7 protein (PMID 23301498)
- [Enzyme Inhibitors results in decreased activity of OGA protein] which results in increased O-linked glycosylation of UBTF protein (PMID 23301498)
- [Enzyme Inhibitors results in decreased activity of OGA protein] which results in increased O-linked glycosylation of UBXN1 protein (PMID 23301498)
- [Enzyme Inhibitors results in decreased activity of OGA protein] which results in increased O-linked glycosylation of UBXN4 protein (PMID 23301498)
- [Enzyme Inhibitors results in decreased activity of OGA protein] which results in increased O-linked glycosylation of UBXN7 protein (PMID 23301498)
- [Enzyme Inhibitors results in decreased activity of OGA protein] which results in increased O-linked glycosylation of UCHL1 protein (PMID 23301498)
- [Enzyme Inhibitors results in decreased activity of OGA protein] which results in increased O-linked glycosylation of UFC1 protein (PMID 23301498)
- [Enzyme Inhibitors results in decreased activity of OGA protein] which results in increased O-linked glycosylation of UHRF1 protein (PMID 23301498)
- [Enzyme Inhibitors results in decreased activity of OGA protein] which results in increased O-linked glycosylation of UIMC1 protein (PMID 23301498)
- [Enzyme Inhibitors results in decreased activity of OGA protein] which results in increased O-linked glycosylation of UNK protein (PMID 23301498)
- [Enzyme Inhibitors results in decreased activity of OGA protein] which results in increased O-linked glycosylation of UPF3B protein (PMID 23301498)
- [Enzyme Inhibitors results in decreased activity of OGA protein] which results in increased O-linked glycosylation of URI1 protein (PMID 23301498)
- [Enzyme Inhibitors results in decreased activity of OGA protein] which results in increased O-linked glycosylation of UROD protein (PMID 23301498)
- [Enzyme Inhibitors results in decreased activity of OGA protein] which results in increased O-linked glycosylation of USP10 protein (PMID 23301498)
- [Enzyme Inhibitors results in decreased activity of OGA protein] which results in increased O-linked glycosylation of USP11 protein (PMID 23301498)
- [Enzyme Inhibitors results in decreased activity of OGA protein] which results in increased O-linked glycosylation of USP15 protein (PMID 23301498)
- [Enzyme Inhibitors results in decreased activity of OGA protein] which results in increased O-linked glycosylation of USP16 protein (PMID 23301498)
- [Enzyme Inhibitors results in decreased activity of OGA protein] which results in increased O-linked glycosylation of USP19 protein (PMID 23301498)
- [Enzyme Inhibitors results in decreased activity of OGA protein] which results in increased O-linked glycosylation of USP36 protein (PMID 23301498)
- [Enzyme Inhibitors results in decreased activity of OGA protein] which results in increased O-linked glycosylation of USP48 protein (PMID 23301498)
- [Enzyme Inhibitors results in decreased activity of OGA protein] which results in increased O-linked glycosylation of USP5 protein (PMID 23301498)
- [Enzyme Inhibitors results in decreased activity of OGA protein] which results in increased O-linked glycosylation of USP7 protein (PMID 23301498)
- [Enzyme Inhibitors results in decreased activity of OGA protein] which results in increased O-linked glycosylation of USP9X protein (PMID 23301498)
- [Enzyme Inhibitors results in decreased activity of OGA protein] which results in increased O-linked glycosylation of UTP11 protein (PMID 23301498)
- [Enzyme Inhibitors results in decreased activity of OGA protein] which results in increased O-linked glycosylation of UTP14A protein (PMID 23301498)
- [Enzyme Inhibitors results in decreased activity of OGA protein] which results in increased O-linked glycosylation of UTP18 protein (PMID 23301498)
- [Enzyme Inhibitors results in decreased activity of OGA protein] which results in increased O-linked glycosylation of VAPA protein (PMID 23301498)
- [Enzyme Inhibitors results in decreased activity of OGA protein] which results in increased O-linked glycosylation of VAPB protein (PMID 23301498)
- [Enzyme Inhibitors results in decreased activity of OGA protein] which results in increased O-linked glycosylation of VARS1 protein (PMID 23301498)
- [Enzyme Inhibitors results in decreased activity of OGA protein] which results in increased O-linked glycosylation of VBP1 protein (PMID 23301498)
- [Enzyme Inhibitors results in decreased activity of OGA protein] which results in increased O-linked glycosylation of VCP protein (PMID 23301498)
- [Enzyme Inhibitors results in decreased activity of OGA protein] which results in increased O-linked glycosylation of VDAC2 protein (PMID 23301498)
- [Enzyme Inhibitors results in decreased activity of OGA protein] which results in increased O-linked glycosylation of VDAC3 protein (PMID 23301498)
- [Enzyme Inhibitors results in decreased activity of OGA protein] which results in increased O-linked glycosylation of VEZF1 protein (PMID 23301498)
- [Enzyme Inhibitors results in decreased activity of OGA protein] which results in increased O-linked glycosylation of VIM protein (PMID 23301498)
- [Enzyme Inhibitors results in decreased activity of OGA protein] which results in increased O-linked glycosylation of VPS11 protein (PMID 23301498)
- [Enzyme Inhibitors results in decreased activity of OGA protein] which results in increased O-linked glycosylation of VRK1 protein (PMID 23301498)
- [Enzyme Inhibitors results in decreased activity of OGA protein] which results in increased O-linked glycosylation of WAC protein (PMID 23301498)
- [Enzyme Inhibitors results in decreased activity of OGA protein] which results in increased O-linked glycosylation of WAPL protein (PMID 23301498)
- [Enzyme Inhibitors results in decreased activity of OGA protein] which results in increased O-linked glycosylation of WARS1 protein (PMID 23301498)
- [Enzyme Inhibitors results in decreased activity of OGA protein] which results in increased O-linked glycosylation of WBP2 protein (PMID 23301498)
- [Enzyme Inhibitors results in decreased activity of OGA protein] which results in increased O-linked glycosylation of WDCP protein (PMID 23301498)
- [Enzyme Inhibitors results in decreased activity of OGA protein] which results in increased O-linked glycosylation of WDFY3 protein (PMID 23301498)
- [Enzyme Inhibitors results in decreased activity of OGA protein] which results in increased O-linked glycosylation of WDR26 protein (PMID 23301498)
- [Enzyme Inhibitors results in decreased activity of OGA protein] which results in increased O-linked glycosylation of WDR43 protein (PMID 23301498)
- [Enzyme Inhibitors results in decreased activity of OGA protein] which results in increased O-linked glycosylation of WDR4 protein (PMID 23301498)
- [Enzyme Inhibitors results in decreased activity of OGA protein] which results in increased O-linked glycosylation of WDR70 protein (PMID 23301498)
- [Enzyme Inhibitors results in decreased activity of OGA protein] which results in increased O-linked glycosylation of WDR77 protein (PMID 23301498)
- [Enzyme Inhibitors results in decreased activity of OGA protein] which results in increased O-linked glycosylation of WIZ protein (PMID 23301498)
- [Enzyme Inhibitors results in decreased activity of OGA protein] which results in increased O-linked glycosylation of WNK1 protein (PMID 23301498)
- [Enzyme Inhibitors results in decreased activity of OGA protein] which results in increased O-linked glycosylation of WRNIP1 protein (PMID 23301498)
- [Enzyme Inhibitors results in decreased activity of OGA protein] which results in increased O-linked glycosylation of WTAP protein (PMID 23301498)
- [Enzyme Inhibitors results in decreased activity of OGA protein] which results in increased O-linked glycosylation of XIAP protein (PMID 23301498)
- [Enzyme Inhibitors results in decreased activity of OGA protein] which results in increased O-linked glycosylation of XPO1 protein (PMID 23301498)
- [Enzyme Inhibitors results in decreased activity of OGA protein] which results in increased O-linked glycosylation of XPO5 protein (PMID 23301498)
- [Enzyme Inhibitors results in decreased activity of OGA protein] which results in increased O-linked glycosylation of XPOT protein (PMID 23301498)
- [Enzyme Inhibitors results in decreased activity of OGA protein] which results in increased O-linked glycosylation of XRCC5 protein (PMID 23301498)
- [Enzyme Inhibitors results in decreased activity of OGA protein] which results in increased O-linked glycosylation of XRCC6 protein (PMID 23301498)
- [Enzyme Inhibitors results in decreased activity of OGA protein] which results in increased O-linked glycosylation of XRN2 protein (PMID 23301498)
- [Enzyme Inhibitors results in decreased activity of OGA protein] which results in increased O-linked glycosylation of YARS1 protein (PMID 23301498)
- [Enzyme Inhibitors results in decreased activity of OGA protein] which results in increased O-linked glycosylation of YEATS2 protein (PMID 23301498)
- [Enzyme Inhibitors results in decreased activity of OGA protein] which results in increased O-linked glycosylation of YEATS4 protein (PMID 23301498)
- [Enzyme Inhibitors results in decreased activity of OGA protein] which results in increased O-linked glycosylation of YLPM1 protein (PMID 23301498)
- [Enzyme Inhibitors results in decreased activity of OGA protein] which results in increased O-linked glycosylation of YTHDC2 protein (PMID 23301498)
- [Enzyme Inhibitors results in decreased activity of OGA protein] which results in increased O-linked glycosylation of YWHAB protein (PMID 23301498)
- [Enzyme Inhibitors results in decreased activity of OGA protein] which results in increased O-linked glycosylation of YWHAE protein (PMID 23301498)
- [Enzyme Inhibitors results in decreased activity of OGA protein] which results in increased O-linked glycosylation of YWHAQ protein (PMID 23301498)
- [Enzyme Inhibitors results in decreased activity of OGA protein] which results in increased O-linked glycosylation of YWHAZ protein (PMID 23301498)
- [Enzyme Inhibitors results in decreased activity of OGA protein] which results in increased O-linked glycosylation of YY1 protein (PMID 23301498)
- [Enzyme Inhibitors results in decreased activity of OGA protein] which results in increased O-linked glycosylation of ZC3H10 protein (PMID 23301498)
- [Enzyme Inhibitors results in decreased activity of OGA protein] which results in increased O-linked glycosylation of ZC3H11A protein (PMID 23301498)
- [Enzyme Inhibitors results in decreased activity of OGA protein] which results in increased O-linked glycosylation of ZC3H13 protein (PMID 23301498)
- [Enzyme Inhibitors results in decreased activity of OGA protein] which results in increased O-linked glycosylation of ZC3H14 protein (PMID 23301498)
- [Enzyme Inhibitors results in decreased activity of OGA protein] which results in increased O-linked glycosylation of ZC3H15 protein (PMID 23301498)
- [Enzyme Inhibitors results in decreased activity of OGA protein] which results in increased O-linked glycosylation of ZC3H4 protein (PMID 23301498)
- [Enzyme Inhibitors results in decreased activity of OGA protein] which results in increased O-linked glycosylation of ZC3HAV1L protein (PMID 23301498)
- [Enzyme Inhibitors results in decreased activity of OGA protein] which results in increased O-linked glycosylation of ZC3HAV1 protein (PMID 23301498)
- [Enzyme Inhibitors results in decreased activity of OGA protein] which results in increased O-linked glycosylation of ZC3HC1 protein (PMID 23301498)
- [Enzyme Inhibitors results in decreased activity of OGA protein] which results in increased O-linked glycosylation of ZCCHC8 protein (PMID 23301498)
- [Enzyme Inhibitors results in decreased activity of OGA protein] which results in increased O-linked glycosylation of ZFR protein (PMID 23301498)
- [Enzyme Inhibitors results in decreased activity of OGA protein] which results in increased O-linked glycosylation of ZFYVE16 protein (PMID 23301498)
- [Enzyme Inhibitors results in decreased activity of OGA protein] which results in increased O-linked glycosylation of ZHX2 protein (PMID 23301498)
- [Enzyme Inhibitors results in decreased activity of OGA protein] which results in increased O-linked glycosylation of ZIC2 protein (PMID 23301498)
- [Enzyme Inhibitors results in decreased activity of OGA protein] which results in increased O-linked glycosylation of ZMYND8 protein (PMID 23301498)
- [Enzyme Inhibitors results in decreased activity of OGA protein] which results in increased O-linked glycosylation of ZNF185 protein (PMID 23301498)
- [Enzyme Inhibitors results in decreased activity of OGA protein] which results in increased O-linked glycosylation of ZNF207 protein (PMID 23301498)
- [Enzyme Inhibitors results in decreased activity of OGA protein] which results in increased O-linked glycosylation of ZNF280C protein (PMID 23301498)
- [Enzyme Inhibitors results in decreased activity of OGA protein] which results in increased O-linked glycosylation of ZNF318 protein (PMID 23301498)
- [Enzyme Inhibitors results in decreased activity of OGA protein] which results in increased O-linked glycosylation of ZNF326 protein (PMID 23301498)
- [Enzyme Inhibitors results in decreased activity of OGA protein] which results in increased O-linked glycosylation of ZNF346 protein (PMID 23301498)
- [Enzyme Inhibitors results in decreased activity of OGA protein] which results in increased O-linked glycosylation of ZNF384 protein (PMID 23301498)
- [Enzyme Inhibitors results in decreased activity of OGA protein] which results in increased O-linked glycosylation of ZNF512B protein (PMID 23301498)
- [Enzyme Inhibitors results in decreased activity of OGA protein] which results in increased O-linked glycosylation of ZNF512 protein (PMID 23301498)
- [Enzyme Inhibitors results in decreased activity of OGA protein] which results in increased O-linked glycosylation of ZNF592 protein (PMID 23301498)
- [Enzyme Inhibitors results in decreased activity of OGA protein] which results in increased O-linked glycosylation of ZNF598 protein (PMID 23301498)
- [Enzyme Inhibitors results in decreased activity of OGA protein] which results in increased O-linked glycosylation of ZNF609 protein (PMID 23301498)
- [Enzyme Inhibitors results in decreased activity of OGA protein] which results in increased O-linked glycosylation of ZNF629 protein (PMID 23301498)
- [Enzyme Inhibitors results in decreased activity of OGA protein] which results in increased O-linked glycosylation of ZNF638 protein (PMID 23301498)
- [Enzyme Inhibitors results in decreased activity of OGA protein] which results in increased O-linked glycosylation of ZNF687 protein (PMID 23301498)
- [Enzyme Inhibitors results in decreased activity of OGA protein] which results in increased O-linked glycosylation of ZNF703 protein (PMID 23301498)
- [Enzyme Inhibitors results in decreased activity of OGA protein] which results in increased O-linked glycosylation of ZNF740 protein (PMID 23301498)
- [Enzyme Inhibitors results in decreased activity of OGA protein] which results in increased O-linked glycosylation of ZNF768 protein (PMID 23301498)
- [Enzyme Inhibitors results in decreased activity of OGA protein] which results in increased O-linked glycosylation of ZNRD2 protein (PMID 23301498)
- [Enzyme Inhibitors results in decreased activity of OGA protein] which results in increased O-linked glycosylation of ZW10 protein (PMID 23301498)
- [Enzyme Inhibitors results in decreased activity of OGA protein] which results in increased O-linked glycosylation of ZZZ3 protein (PMID 23301498)
- Enzyme Inhibitors inhibits the reaction [gossypetin results in increased expression of PTEN protein] (PMID 25622137)
- Enzyme Inhibitors inhibits the reaction [SMURF1 protein results in increased degradation of RHOA protein] (PMID 30587574)
- Enzyme Inhibitors inhibits the reaction [SMURF1 protein results in increased ubiquitination of and results in increased degradation of RHOB protein] (PMID 30587574)
- Enzyme Inhibitors inhibits the reaction [SMURF1 protein results in increased degradation of SMAD1 protein] (PMID 30587574)
- Enzyme Inhibitors binds to and results in decreased activity of SOS1 protein (PMID 25825487)

Effects on cell and tissue processes:
- [Enzyme Inhibitors results in decreased activity of APEX1 protein] which results in increased cytoplasmic sequestering of NF-kappaB, in Prostate, Cell Line, Tumor (PMID 29541389)
- [[Enzyme Inhibitors results in decreased activity of APEX1 protein] which results in increased cytoplasmic sequestering of NF-kappaB] which affects the localization of RELA protein, in Prostate, Cell Line, Tumor (PMID 29541389)
- [Enzyme Inhibitors results in decreased activity of APEX1 protein] which results in increased negative regulation of cell population proliferation, in Prostate, Cell Line, Tumor (PMID 29541389)
- [Enzyme Inhibitors results in decreased activity of APEX1 protein] which results in increased negative regulation of cell population proliferation, in Prostate, Epithelium, Cell Line, Transformed (PMID 29541389)
- [Enzyme Inhibitors results in decreased activity of APEX1 protein] which results in increased negative regulation of DNA biosynthetic process, in Prostate, Cell Line, Tumor, Heterografts (PMID 29541389)
- [Enzyme Inhibitors results in decreased activity of APEX1 protein] which results in increased negative regulation of mitotic cell cycle, in Prostate, Cell Line, Tumor (PMID 29541389)
- [Enzyme Inhibitors results in decreased activity of APEX1 protein] which results in increased negative regulation of NF-kappaB transcription factor activity, in Prostate, Cell Line, Tumor (PMID 29541389)
- Enzyme Inhibitors results in increased negative regulation of nitric-oxide synthase activity, in Hepatocytes, Cell Line, Tumor (PMID 29960846)
- [Enzyme Inhibitors results in increased negative regulation of nitric-oxide synthase activity] inhibits the reaction [bisphenol A results in increased expression of NFE2L2 protein], in Hepatocytes, Cell Line, Tumor (PMID 29960846)
- [Enzyme Inhibitors results in increased negative regulation of nitric-oxide synthase activity] inhibits the reaction [bisphenol A results in increased positive regulation of nitric oxide biosynthetic process], in Hepatocytes, Cell Line, Tumor (PMID 29960846)
- [Enzyme Inhibitors results in increased expression of RHOA protein] which results in increased negative regulation of plasma membrane bounded cell projection assembly, in HEK293 Cells (PMID 30587574)
- Enzyme Inhibitors results in increased negative regulation of plasma membrane bounded cell projection assembly, in HEK293 Cells (PMID 30587574)
- RHOA protein promotes the reaction [Enzyme Inhibitors results in increased negative regulation of plasma membrane bounded cell projection assembly], in HEK293 Cells (PMID 30587574)
- Enzyme Inhibitors results in increased negative regulation of Rac protein signal transduction, in Mammary Glands, Human, Cell Line, Tumor (PMID 29180066)
- [Enzyme Inhibitors results in increased negative regulation of Rac protein signal transduction] inhibits the reaction [Fulvestrant results in decreased expression of GJA1 protein], in Mammary Glands, Human, Cell Line, Tumor (PMID 29180066)
- Enzyme Inhibitors inhibits the reaction [gossypetin promotes the reaction [malondialdehyde-low density lipoprotein, human results in increased positive regulation of autophagosome assembly]], in Human Umbilical Vein Endothelial Cells, Cells, Cultured (PMID 25622137)
- Enzyme Inhibitors results in decreased positive regulation of cell population proliferation, in Pancreas, Cell Line, Tumor (PMID 25825487)
- Enzyme Inhibitors results in decreased positive regulation of cell population proliferation, in Prostate, Cell Line, Tumor (PMID 25825487)
- Enzyme Inhibitors results in decreased positive regulation of phosphatase activity, in HEK293 Cells (PMID 27297967)
- Enzyme Inhibitors results in decreased positive regulation of phosphatase activity, in HeLa Cells (PMID 27297967)
- [Enzyme Inhibitors results in decreased positive regulation of phosphatase activity] which results in increased phosphorylation of ABCC1 protein, in HEK293 Cells (PMID 27297967)
- [Enzyme Inhibitors results in decreased positive regulation of phosphatase activity] which results in increased phosphorylation of ABCC1 protein, in HeLa Cells (PMID 27297967)
- [[Enzyme Inhibitors results in decreased positive regulation of phosphatase activity] which results in increased phosphorylation of ABCC1 protein] inhibits the reaction [ABCC1 protein mutant form inhibits the reaction [ABCC1 protein results in increased export of arsenotriglutathione]], in HEK293 Cells (PMID 27297967)
- [[Enzyme Inhibitors results in decreased positive regulation of phosphatase activity] which results in increased phosphorylation of ABCC1 protein] inhibits the reaction [ABCC1 protein mutant form inhibits the reaction [ABCC1 protein results in increased export of arsenotriglutathione]], in HeLa Cells (PMID 27297967)
- [[Enzyme Inhibitors results in decreased positive regulation of phosphatase activity] which results in increased phosphorylation of ABCC1 protein] promotes the reaction [ABCC1 protein results in increased export of arsenotriglutathione], in HEK293 Cells (PMID 27297967)
- [[Enzyme Inhibitors results in decreased positive regulation of phosphatase activity] which results in increased phosphorylation of ABCC1 protein] promotes the reaction [ABCC1 protein results in increased export of arsenotriglutathione], in HeLa Cells (PMID 27297967)
- Enzyme Inhibitors inhibits the reaction [gossypetin inhibits the reaction [malondialdehyde-low density lipoprotein, human results in increased positive regulation of phosphatidylinositol 3-kinase signaling]], in Human Umbilical Vein Endothelial Cells, Cells, Cultured (PMID 25622137)
- Enzyme Inhibitors promotes the reaction [LIF protein affects positive regulation of tyrosine phosphorylation of STAT protein], in Microvessels, Endothelial Cells, Cells, Cultured (PMID 22366233)
